MNXR144379: sulfate adenylyltransferase

Reaction: diphosphate + beta-Fluoro-ADP = ATP + fluorophosphoric acid
Not balanced or not checked.
Compounds:
- diphosphate (MNXM11; chebi:33019), HO7P2, charge -3, SMILES [H]OP(=O)([O-])OP(=O)([O-])[O-]
- beta-Fluoro-ADP (MNXM167304; sabiorkM:28167), C10H14FN5O10P2, charge 0, SMILES NC1=NC(F)=NC2=C1N=CN2[C@@H]1O[C@H](COP(=O)(O)OP(=O)(O)O)[C@@H](O)[C@H]1O
- ATP (MNXM3; chebi:30616), C10H12N5O13P3, charge -4, SMILES NC1=NC=NC2=C1N=CN2[C@@H]1O[C@H](COP(=O)([O-])OP(=O)([O-])OP(=O)([O-])[O-])[C@@H](O)[C@H]1O
- fluorophosphoric acid (MNXM724678; chebi:30210), H2FO3P, charge 0, SMILES [H]OP(=O)(F)O[H]
EC numbers: 2.7.7.4 (sulfate adenylyltransferase)

The same reaction in each source database:
- SABIO-RK 12925: ATP + Fluorophosphate = Diphosphate + beta-Fluoro-ADP
